4-(5-benzo(1,3)dioxol-5-yl-4-pyridin-2-yl-1H-imidazol-2-yl)benzamide (part 64 of 119)
Homo sapiens, Comparative Toxicogenomics Database, MeSH C459179

- [NOG protein co-treated with Phenylmercuric Acetate co-treated with dorsomorphin co-treated with 4-(5-benzo(1,3)dioxol-5-yl-4-pyridin-2-yl-1H-imidazol-2-yl)benzamide] results in decreased expression of MARK4 mRNA (PMID 27188386)
- [NOG protein co-treated with p-Chloromercuribenzoic Acid co-treated with dorsomorphin co-treated with 4-(5-benzo(1,3)dioxol-5-yl-4-pyridin-2-yl-1H-imidazol-2-yl)benzamide] results in increased expression of MARS1 mRNA (PMID 27188386)
- [NOG protein co-treated with Valproic Acid co-treated with dorsomorphin co-treated with 4-(5-benzo(1,3)dioxol-5-yl-4-pyridin-2-yl-1H-imidazol-2-yl)benzamide] results in decreased expression of MARVELD1 mRNA (PMID 27188386)
- [NOG protein co-treated with methylmercuric chloride co-treated with dorsomorphin co-treated with 4-(5-benzo(1,3)dioxol-5-yl-4-pyridin-2-yl-1H-imidazol-2-yl)benzamide] results in increased expression of MARVELD2 mRNA (PMID 27188386)
- [NOG protein co-treated with entinostat co-treated with dorsomorphin co-treated with 4-(5-benzo(1,3)dioxol-5-yl-4-pyridin-2-yl-1H-imidazol-2-yl)benzamide] results in increased expression of MARVELD3 mRNA (PMID 27188386)
- [NOG protein co-treated with mercuric bromide co-treated with dorsomorphin co-treated with 4-(5-benzo(1,3)dioxol-5-yl-4-pyridin-2-yl-1H-imidazol-2-yl)benzamide] results in increased expression of MARVELD3 mRNA (PMID 27188386)
- [NOG protein co-treated with p-Chloromercuribenzoic Acid co-treated with dorsomorphin co-treated with 4-(5-benzo(1,3)dioxol-5-yl-4-pyridin-2-yl-1H-imidazol-2-yl)benzamide] results in increased expression of MARVELD3 mRNA (PMID 27188386)
- [NOG protein co-treated with Phenylmercuric Acetate co-treated with dorsomorphin co-treated with 4-(5-benzo(1,3)dioxol-5-yl-4-pyridin-2-yl-1H-imidazol-2-yl)benzamide] results in increased expression of MARVELD3 mRNA (PMID 27188386)
- [NOG protein co-treated with Valproic Acid co-treated with dorsomorphin co-treated with 4-(5-benzo(1,3)dioxol-5-yl-4-pyridin-2-yl-1H-imidazol-2-yl)benzamide] results in increased expression of MARVELD3 mRNA (PMID 27188386)
- [NOG protein co-treated with mercuric bromide co-treated with dorsomorphin co-treated with 4-(5-benzo(1,3)dioxol-5-yl-4-pyridin-2-yl-1H-imidazol-2-yl)benzamide] results in increased expression of MAST4 mRNA (PMID 27188386)
- [NOG protein co-treated with Phenylmercuric Acetate co-treated with dorsomorphin co-treated with 4-(5-benzo(1,3)dioxol-5-yl-4-pyridin-2-yl-1H-imidazol-2-yl)benzamide] results in increased expression of MAST4 mRNA (PMID 27188386)
- [NOG protein co-treated with Valproic Acid co-treated with dorsomorphin co-treated with 4-(5-benzo(1,3)dioxol-5-yl-4-pyridin-2-yl-1H-imidazol-2-yl)benzamide] results in increased expression of MAST4 mRNA (PMID 27188386)
- [NOG protein co-treated with Valproic Acid co-treated with dorsomorphin co-treated with 4-(5-benzo(1,3)dioxol-5-yl-4-pyridin-2-yl-1H-imidazol-2-yl)benzamide] results in increased expression of MATCAP2 mRNA (PMID 27188386)
- [NOG protein co-treated with p-Chloromercuribenzoic Acid co-treated with dorsomorphin co-treated with 4-(5-benzo(1,3)dioxol-5-yl-4-pyridin-2-yl-1H-imidazol-2-yl)benzamide] results in decreased expression of MATK mRNA (PMID 27188386)
- [NOG protein co-treated with Phenylmercuric Acetate co-treated with dorsomorphin co-treated with 4-(5-benzo(1,3)dioxol-5-yl-4-pyridin-2-yl-1H-imidazol-2-yl)benzamide] results in decreased expression of MATK mRNA (PMID 27188386)
- [NOG protein co-treated with entinostat co-treated with dorsomorphin co-treated with 4-(5-benzo(1,3)dioxol-5-yl-4-pyridin-2-yl-1H-imidazol-2-yl)benzamide] results in increased expression of MATN2 mRNA (PMID 27188386)
- [NOG protein co-treated with Phenylmercuric Acetate co-treated with dorsomorphin co-treated with 4-(5-benzo(1,3)dioxol-5-yl-4-pyridin-2-yl-1H-imidazol-2-yl)benzamide] results in increased expression of MATN2 mRNA (PMID 27188386)
- [NOG protein co-treated with entinostat co-treated with dorsomorphin co-treated with 4-(5-benzo(1,3)dioxol-5-yl-4-pyridin-2-yl-1H-imidazol-2-yl)benzamide] results in increased expression of MATN3 mRNA (PMID 27188386)
- [NOG protein co-treated with Valproic Acid co-treated with dorsomorphin co-treated with 4-(5-benzo(1,3)dioxol-5-yl-4-pyridin-2-yl-1H-imidazol-2-yl)benzamide] results in increased expression of MATN3 mRNA (PMID 27188386)
- [NOG protein co-treated with trichostatin A co-treated with dorsomorphin co-treated with 4-(5-benzo(1,3)dioxol-5-yl-4-pyridin-2-yl-1H-imidazol-2-yl)benzamide] results in decreased expression of MATR3 mRNA (PMID 27188386)
- [NOG protein co-treated with Valproic Acid co-treated with dorsomorphin co-treated with 4-(5-benzo(1,3)dioxol-5-yl-4-pyridin-2-yl-1H-imidazol-2-yl)benzamide] results in decreased expression of MAVS mRNA (PMID 27188386)
- [NOG protein co-treated with Valproic Acid co-treated with dorsomorphin co-treated with 4-(5-benzo(1,3)dioxol-5-yl-4-pyridin-2-yl-1H-imidazol-2-yl)benzamide] results in increased expression of MAX mRNA (PMID 27188386)
- [NOG protein co-treated with entinostat co-treated with dorsomorphin co-treated with 4-(5-benzo(1,3)dioxol-5-yl-4-pyridin-2-yl-1H-imidazol-2-yl)benzamide] results in increased expression of MB mRNA (PMID 27188386)
- [NOG protein co-treated with mercuric bromide co-treated with dorsomorphin co-treated with 4-(5-benzo(1,3)dioxol-5-yl-4-pyridin-2-yl-1H-imidazol-2-yl)benzamide] results in increased expression of MBD2 mRNA (PMID 27188386)
- [NOG protein co-treated with Phenylmercuric Acetate co-treated with dorsomorphin co-treated with 4-(5-benzo(1,3)dioxol-5-yl-4-pyridin-2-yl-1H-imidazol-2-yl)benzamide] results in increased expression of MBD2 mRNA (PMID 27188386)
- [NOG protein co-treated with Valproic Acid co-treated with dorsomorphin co-treated with 4-(5-benzo(1,3)dioxol-5-yl-4-pyridin-2-yl-1H-imidazol-2-yl)benzamide] results in increased expression of MBD2 mRNA (PMID 27188386)
- [NOG protein co-treated with Mercuric Chloride co-treated with dorsomorphin co-treated with 4-(5-benzo(1,3)dioxol-5-yl-4-pyridin-2-yl-1H-imidazol-2-yl)benzamide] results in increased expression of MBD4 mRNA (PMID 27188386)
- [NOG protein co-treated with entinostat co-treated with dorsomorphin co-treated with 4-(5-benzo(1,3)dioxol-5-yl-4-pyridin-2-yl-1H-imidazol-2-yl)benzamide] results in decreased expression of MBD5 mRNA (PMID 27188386)
- [NOG protein co-treated with trichostatin A co-treated with dorsomorphin co-treated with 4-(5-benzo(1,3)dioxol-5-yl-4-pyridin-2-yl-1H-imidazol-2-yl)benzamide] results in decreased expression of MBD5 mRNA (PMID 27188386)
- [NOG protein co-treated with Valproic Acid co-treated with dorsomorphin co-treated with 4-(5-benzo(1,3)dioxol-5-yl-4-pyridin-2-yl-1H-imidazol-2-yl)benzamide] results in decreased expression of MBD5 mRNA (PMID 27188386)
- [NOG protein co-treated with trichostatin A co-treated with dorsomorphin co-treated with 4-(5-benzo(1,3)dioxol-5-yl-4-pyridin-2-yl-1H-imidazol-2-yl)benzamide] results in decreased expression of MBIP mRNA (PMID 27188386)
- [NOG protein co-treated with Phenylmercuric Acetate co-treated with dorsomorphin co-treated with 4-(5-benzo(1,3)dioxol-5-yl-4-pyridin-2-yl-1H-imidazol-2-yl)benzamide] results in increased expression of MBNL1 mRNA (PMID 27188386)
- [NOG protein co-treated with trichostatin A co-treated with dorsomorphin co-treated with 4-(5-benzo(1,3)dioxol-5-yl-4-pyridin-2-yl-1H-imidazol-2-yl)benzamide] results in increased expression of MBNL1 mRNA (PMID 27188386)
- [NOG protein co-treated with Valproic Acid co-treated with dorsomorphin co-treated with 4-(5-benzo(1,3)dioxol-5-yl-4-pyridin-2-yl-1H-imidazol-2-yl)benzamide] results in increased expression of MBNL1 mRNA (PMID 27188386)
- [NOG protein co-treated with entinostat co-treated with dorsomorphin co-treated with 4-(5-benzo(1,3)dioxol-5-yl-4-pyridin-2-yl-1H-imidazol-2-yl)benzamide] results in decreased expression of MBNL2 mRNA (PMID 27188386)
- [NOG protein co-treated with Phenylmercuric Acetate co-treated with dorsomorphin co-treated with 4-(5-benzo(1,3)dioxol-5-yl-4-pyridin-2-yl-1H-imidazol-2-yl)benzamide] results in increased expression of MBNL2 mRNA (PMID 27188386)
- [NOG protein co-treated with trichostatin A co-treated with dorsomorphin co-treated with 4-(5-benzo(1,3)dioxol-5-yl-4-pyridin-2-yl-1H-imidazol-2-yl)benzamide] results in increased expression of MBNL2 mRNA (PMID 27188386)
- [NOG protein co-treated with Valproic Acid co-treated with dorsomorphin co-treated with 4-(5-benzo(1,3)dioxol-5-yl-4-pyridin-2-yl-1H-imidazol-2-yl)benzamide] results in increased expression of MBNL2 mRNA (PMID 27188386)
- [NOG protein co-treated with belinostat co-treated with dorsomorphin co-treated with 4-(5-benzo(1,3)dioxol-5-yl-4-pyridin-2-yl-1H-imidazol-2-yl)benzamide] results in increased expression of MBNL3 mRNA (PMID 27188386)
- [NOG protein co-treated with entinostat co-treated with dorsomorphin co-treated with 4-(5-benzo(1,3)dioxol-5-yl-4-pyridin-2-yl-1H-imidazol-2-yl)benzamide] results in increased expression of MBNL3 mRNA (PMID 27188386)
- [NOG protein co-treated with mercuric bromide co-treated with dorsomorphin co-treated with 4-(5-benzo(1,3)dioxol-5-yl-4-pyridin-2-yl-1H-imidazol-2-yl)benzamide] results in increased expression of MBNL3 mRNA (PMID 27188386)
- [NOG protein co-treated with Panobinostat co-treated with dorsomorphin co-treated with 4-(5-benzo(1,3)dioxol-5-yl-4-pyridin-2-yl-1H-imidazol-2-yl)benzamide] results in increased expression of MBNL3 mRNA (PMID 27188386)
- [NOG protein co-treated with Phenylmercuric Acetate co-treated with dorsomorphin co-treated with 4-(5-benzo(1,3)dioxol-5-yl-4-pyridin-2-yl-1H-imidazol-2-yl)benzamide] results in increased expression of MBNL3 mRNA (PMID 27188386)
- [NOG protein co-treated with trichostatin A co-treated with dorsomorphin co-treated with 4-(5-benzo(1,3)dioxol-5-yl-4-pyridin-2-yl-1H-imidazol-2-yl)benzamide] results in increased expression of MBNL3 mRNA (PMID 27188386)
- [NOG protein co-treated with Valproic Acid co-treated with dorsomorphin co-treated with 4-(5-benzo(1,3)dioxol-5-yl-4-pyridin-2-yl-1H-imidazol-2-yl)benzamide] results in increased expression of MBNL3 mRNA (PMID 27188386)
- [NOG protein co-treated with Vorinostat co-treated with dorsomorphin co-treated with 4-(5-benzo(1,3)dioxol-5-yl-4-pyridin-2-yl-1H-imidazol-2-yl)benzamide] results in increased expression of MBNL3 mRNA (PMID 27188386)
- [NOG protein co-treated with entinostat co-treated with dorsomorphin co-treated with 4-(5-benzo(1,3)dioxol-5-yl-4-pyridin-2-yl-1H-imidazol-2-yl)benzamide] results in increased expression of MBOAT1 mRNA (PMID 27188386)
- [NOG protein co-treated with mercuric bromide co-treated with dorsomorphin co-treated with 4-(5-benzo(1,3)dioxol-5-yl-4-pyridin-2-yl-1H-imidazol-2-yl)benzamide] results in increased expression of MBOAT1 mRNA (PMID 27188386)
- [NOG protein co-treated with Panobinostat co-treated with dorsomorphin co-treated with 4-(5-benzo(1,3)dioxol-5-yl-4-pyridin-2-yl-1H-imidazol-2-yl)benzamide] results in increased expression of MBOAT1 mRNA (PMID 27188386)
- [NOG protein co-treated with Phenylmercuric Acetate co-treated with dorsomorphin co-treated with 4-(5-benzo(1,3)dioxol-5-yl-4-pyridin-2-yl-1H-imidazol-2-yl)benzamide] results in increased expression of MBOAT1 mRNA (PMID 27188386)
- [NOG protein co-treated with Valproic Acid co-treated with dorsomorphin co-treated with 4-(5-benzo(1,3)dioxol-5-yl-4-pyridin-2-yl-1H-imidazol-2-yl)benzamide] results in increased expression of MBOAT1 mRNA (PMID 27188386)
- [NOG protein co-treated with Phenylmercuric Acetate co-treated with dorsomorphin co-treated with 4-(5-benzo(1,3)dioxol-5-yl-4-pyridin-2-yl-1H-imidazol-2-yl)benzamide] results in increased expression of MBP mRNA (PMID 27188386)
- [NOG protein co-treated with Valproic Acid co-treated with dorsomorphin co-treated with 4-(5-benzo(1,3)dioxol-5-yl-4-pyridin-2-yl-1H-imidazol-2-yl)benzamide] results in increased expression of MBP mRNA (PMID 27188386)
- [NOG protein co-treated with trichostatin A co-treated with dorsomorphin co-treated with 4-(5-benzo(1,3)dioxol-5-yl-4-pyridin-2-yl-1H-imidazol-2-yl)benzamide] results in decreased expression of MBTD1 mRNA (PMID 27188386)
- [NOG protein co-treated with Valproic Acid co-treated with dorsomorphin co-treated with 4-(5-benzo(1,3)dioxol-5-yl-4-pyridin-2-yl-1H-imidazol-2-yl)benzamide] results in decreased expression of MBTD1 mRNA (PMID 27188386)
- [NOG protein co-treated with Phenylmercuric Acetate co-treated with dorsomorphin co-treated with 4-(5-benzo(1,3)dioxol-5-yl-4-pyridin-2-yl-1H-imidazol-2-yl)benzamide] results in increased expression of MCAM mRNA (PMID 27188386)
- [NOG protein co-treated with entinostat co-treated with dorsomorphin co-treated with 4-(5-benzo(1,3)dioxol-5-yl-4-pyridin-2-yl-1H-imidazol-2-yl)benzamide] results in increased expression of MCC mRNA (PMID 27188386)
- [NOG protein co-treated with mercuric bromide co-treated with dorsomorphin co-treated with 4-(5-benzo(1,3)dioxol-5-yl-4-pyridin-2-yl-1H-imidazol-2-yl)benzamide] results in increased expression of MCC mRNA (PMID 27188386)
- [NOG protein co-treated with methylmercuric chloride co-treated with dorsomorphin co-treated with 4-(5-benzo(1,3)dioxol-5-yl-4-pyridin-2-yl-1H-imidazol-2-yl)benzamide] results in increased expression of MCC mRNA (PMID 27188386)
- [NOG protein co-treated with Panobinostat co-treated with dorsomorphin co-treated with 4-(5-benzo(1,3)dioxol-5-yl-4-pyridin-2-yl-1H-imidazol-2-yl)benzamide] results in increased expression of MCC mRNA (PMID 27188386)
- [NOG protein co-treated with p-Chloromercuribenzoic Acid co-treated with dorsomorphin co-treated with 4-(5-benzo(1,3)dioxol-5-yl-4-pyridin-2-yl-1H-imidazol-2-yl)benzamide] results in increased expression of MCC mRNA (PMID 27188386)
- [NOG protein co-treated with Phenylmercuric Acetate co-treated with dorsomorphin co-treated with 4-(5-benzo(1,3)dioxol-5-yl-4-pyridin-2-yl-1H-imidazol-2-yl)benzamide] results in increased expression of MCC mRNA (PMID 27188386)
- [NOG protein co-treated with trichostatin A co-treated with dorsomorphin co-treated with 4-(5-benzo(1,3)dioxol-5-yl-4-pyridin-2-yl-1H-imidazol-2-yl)benzamide] results in increased expression of MCC mRNA (PMID 27188386)
- [NOG protein co-treated with Valproic Acid co-treated with dorsomorphin co-treated with 4-(5-benzo(1,3)dioxol-5-yl-4-pyridin-2-yl-1H-imidazol-2-yl)benzamide] results in increased expression of MCC mRNA (PMID 27188386)
- [NOG protein co-treated with Vorinostat co-treated with dorsomorphin co-treated with 4-(5-benzo(1,3)dioxol-5-yl-4-pyridin-2-yl-1H-imidazol-2-yl)benzamide] results in increased expression of MCC mRNA (PMID 27188386)
- [NOG protein co-treated with Phenylmercuric Acetate co-treated with dorsomorphin co-treated with 4-(5-benzo(1,3)dioxol-5-yl-4-pyridin-2-yl-1H-imidazol-2-yl)benzamide] results in decreased expression of MCF2L mRNA (PMID 27188386)
- [NOG protein co-treated with trichostatin A co-treated with dorsomorphin co-treated with 4-(5-benzo(1,3)dioxol-5-yl-4-pyridin-2-yl-1H-imidazol-2-yl)benzamide] results in decreased expression of MCF2L mRNA (PMID 27188386)
- [NOG protein co-treated with Valproic Acid co-treated with dorsomorphin co-treated with 4-(5-benzo(1,3)dioxol-5-yl-4-pyridin-2-yl-1H-imidazol-2-yl)benzamide] results in decreased expression of MCF2L mRNA (PMID 27188386)
- [NOG protein co-treated with Phenylmercuric Acetate co-treated with dorsomorphin co-treated with 4-(5-benzo(1,3)dioxol-5-yl-4-pyridin-2-yl-1H-imidazol-2-yl)benzamide] results in increased expression of MCFD2 mRNA (PMID 27188386)
- [NOG protein co-treated with Phenylmercuric Acetate co-treated with dorsomorphin co-treated with 4-(5-benzo(1,3)dioxol-5-yl-4-pyridin-2-yl-1H-imidazol-2-yl)benzamide] results in decreased expression of MCM2 mRNA (PMID 27188386)
- [NOG protein co-treated with Valproic Acid co-treated with dorsomorphin co-treated with 4-(5-benzo(1,3)dioxol-5-yl-4-pyridin-2-yl-1H-imidazol-2-yl)benzamide] results in decreased expression of MCM3AP mRNA (PMID 27188386)
- [NOG protein co-treated with Phenylmercuric Acetate co-treated with dorsomorphin co-treated with 4-(5-benzo(1,3)dioxol-5-yl-4-pyridin-2-yl-1H-imidazol-2-yl)benzamide] results in decreased expression of MCM3AP-AS1 mRNA (PMID 27188386)
- [NOG protein co-treated with trichostatin A co-treated with dorsomorphin co-treated with 4-(5-benzo(1,3)dioxol-5-yl-4-pyridin-2-yl-1H-imidazol-2-yl)benzamide] results in decreased expression of MCM3AP-AS1 mRNA (PMID 27188386)
- [NOG protein co-treated with Phenylmercuric Acetate co-treated with dorsomorphin co-treated with 4-(5-benzo(1,3)dioxol-5-yl-4-pyridin-2-yl-1H-imidazol-2-yl)benzamide] results in decreased expression of MCM5 mRNA (PMID 27188386)
- [NOG protein co-treated with Phenylmercuric Acetate co-treated with dorsomorphin co-treated with 4-(5-benzo(1,3)dioxol-5-yl-4-pyridin-2-yl-1H-imidazol-2-yl)benzamide] results in decreased expression of MCM6 mRNA (PMID 27188386)
- [NOG protein co-treated with mercuric bromide co-treated with dorsomorphin co-treated with 4-(5-benzo(1,3)dioxol-5-yl-4-pyridin-2-yl-1H-imidazol-2-yl)benzamide] results in decreased expression of MCM7 mRNA (PMID 27188386)
- [NOG protein co-treated with p-Chloromercuribenzoic Acid co-treated with dorsomorphin co-treated with 4-(5-benzo(1,3)dioxol-5-yl-4-pyridin-2-yl-1H-imidazol-2-yl)benzamide] results in decreased expression of MCM7 mRNA (PMID 27188386)
- [NOG protein co-treated with Phenylmercuric Acetate co-treated with dorsomorphin co-treated with 4-(5-benzo(1,3)dioxol-5-yl-4-pyridin-2-yl-1H-imidazol-2-yl)benzamide] results in decreased expression of MCM7 mRNA (PMID 27188386)
- [NOG protein co-treated with belinostat co-treated with dorsomorphin co-treated with 4-(5-benzo(1,3)dioxol-5-yl-4-pyridin-2-yl-1H-imidazol-2-yl)benzamide] results in increased expression of MCOLN3 mRNA (PMID 27188386)
- [NOG protein co-treated with entinostat co-treated with dorsomorphin co-treated with 4-(5-benzo(1,3)dioxol-5-yl-4-pyridin-2-yl-1H-imidazol-2-yl)benzamide] results in increased expression of MCOLN3 mRNA (PMID 27188386)
- [NOG protein co-treated with mercuric bromide co-treated with dorsomorphin co-treated with 4-(5-benzo(1,3)dioxol-5-yl-4-pyridin-2-yl-1H-imidazol-2-yl)benzamide] results in increased expression of MCOLN3 mRNA (PMID 27188386)
- [NOG protein co-treated with Panobinostat co-treated with dorsomorphin co-treated with 4-(5-benzo(1,3)dioxol-5-yl-4-pyridin-2-yl-1H-imidazol-2-yl)benzamide] results in increased expression of MCOLN3 mRNA (PMID 27188386)
- [NOG protein co-treated with p-Chloromercuribenzoic Acid co-treated with dorsomorphin co-treated with 4-(5-benzo(1,3)dioxol-5-yl-4-pyridin-2-yl-1H-imidazol-2-yl)benzamide] results in increased expression of MCOLN3 mRNA (PMID 27188386)
- [NOG protein co-treated with Phenylmercuric Acetate co-treated with dorsomorphin co-treated with 4-(5-benzo(1,3)dioxol-5-yl-4-pyridin-2-yl-1H-imidazol-2-yl)benzamide] results in increased expression of MCOLN3 mRNA (PMID 27188386)
- [NOG protein co-treated with trichostatin A co-treated with dorsomorphin co-treated with 4-(5-benzo(1,3)dioxol-5-yl-4-pyridin-2-yl-1H-imidazol-2-yl)benzamide] results in increased expression of MCOLN3 mRNA (PMID 27188386)
- [NOG protein co-treated with Valproic Acid co-treated with dorsomorphin co-treated with 4-(5-benzo(1,3)dioxol-5-yl-4-pyridin-2-yl-1H-imidazol-2-yl)benzamide] results in increased expression of MCOLN3 mRNA (PMID 27188386)
- [NOG protein co-treated with Phenylmercuric Acetate co-treated with dorsomorphin co-treated with 4-(5-benzo(1,3)dioxol-5-yl-4-pyridin-2-yl-1H-imidazol-2-yl)benzamide] results in decreased expression of MCPH1 mRNA (PMID 27188386)
- [NOG protein co-treated with Valproic Acid co-treated with dorsomorphin co-treated with 4-(5-benzo(1,3)dioxol-5-yl-4-pyridin-2-yl-1H-imidazol-2-yl)benzamide] results in decreased expression of MCPH1 mRNA (PMID 27188386)
- [NOG protein co-treated with entinostat co-treated with dorsomorphin co-treated with 4-(5-benzo(1,3)dioxol-5-yl-4-pyridin-2-yl-1H-imidazol-2-yl)benzamide] results in increased expression of MCRIP2 mRNA (PMID 27188386)
- [NOG protein co-treated with mercuric bromide co-treated with dorsomorphin co-treated with 4-(5-benzo(1,3)dioxol-5-yl-4-pyridin-2-yl-1H-imidazol-2-yl)benzamide] results in increased expression of MCTP1 mRNA (PMID 27188386)
- [NOG protein co-treated with p-Chloromercuribenzoic Acid co-treated with dorsomorphin co-treated with 4-(5-benzo(1,3)dioxol-5-yl-4-pyridin-2-yl-1H-imidazol-2-yl)benzamide] results in increased expression of MCTP1 mRNA (PMID 27188386)
- [NOG protein co-treated with Phenylmercuric Acetate co-treated with dorsomorphin co-treated with 4-(5-benzo(1,3)dioxol-5-yl-4-pyridin-2-yl-1H-imidazol-2-yl)benzamide] results in increased expression of MCTP1 mRNA (PMID 27188386)
- [NOG protein co-treated with entinostat co-treated with dorsomorphin co-treated with 4-(5-benzo(1,3)dioxol-5-yl-4-pyridin-2-yl-1H-imidazol-2-yl)benzamide] results in decreased expression of MCUB mRNA (PMID 27188386)
- [NOG protein co-treated with Panobinostat co-treated with dorsomorphin co-treated with 4-(5-benzo(1,3)dioxol-5-yl-4-pyridin-2-yl-1H-imidazol-2-yl)benzamide] results in decreased expression of MCUB mRNA (PMID 27188386)
- [NOG protein co-treated with Phenylmercuric Acetate co-treated with dorsomorphin co-treated with 4-(5-benzo(1,3)dioxol-5-yl-4-pyridin-2-yl-1H-imidazol-2-yl)benzamide] results in decreased expression of MCUB mRNA (PMID 27188386)
- [NOG protein co-treated with trichostatin A co-treated with dorsomorphin co-treated with 4-(5-benzo(1,3)dioxol-5-yl-4-pyridin-2-yl-1H-imidazol-2-yl)benzamide] results in decreased expression of MCUB mRNA (PMID 27188386)
- [NOG protein co-treated with Panobinostat co-treated with dorsomorphin co-treated with 4-(5-benzo(1,3)dioxol-5-yl-4-pyridin-2-yl-1H-imidazol-2-yl)benzamide] results in increased expression of MDFIC mRNA (PMID 27188386)
- [NOG protein co-treated with Phenylmercuric Acetate co-treated with dorsomorphin co-treated with 4-(5-benzo(1,3)dioxol-5-yl-4-pyridin-2-yl-1H-imidazol-2-yl)benzamide] results in increased expression of MDFIC mRNA (PMID 27188386)
- [NOG protein co-treated with trichostatin A co-treated with dorsomorphin co-treated with 4-(5-benzo(1,3)dioxol-5-yl-4-pyridin-2-yl-1H-imidazol-2-yl)benzamide] results in increased expression of MDFIC mRNA (PMID 27188386)
- [NOG protein co-treated with Valproic Acid co-treated with dorsomorphin co-treated with 4-(5-benzo(1,3)dioxol-5-yl-4-pyridin-2-yl-1H-imidazol-2-yl)benzamide] results in increased expression of MDFIC mRNA (PMID 27188386)
- [NOG protein co-treated with Vorinostat co-treated with dorsomorphin co-treated with 4-(5-benzo(1,3)dioxol-5-yl-4-pyridin-2-yl-1H-imidazol-2-yl)benzamide] results in increased expression of MDFIC mRNA (PMID 27188386)
- [NOG protein co-treated with Valproic Acid co-treated with dorsomorphin co-treated with 4-(5-benzo(1,3)dioxol-5-yl-4-pyridin-2-yl-1H-imidazol-2-yl)benzamide] results in increased expression of MDGA1 mRNA (PMID 27188386)
- [NOG protein co-treated with trichostatin A co-treated with dorsomorphin co-treated with 4-(5-benzo(1,3)dioxol-5-yl-4-pyridin-2-yl-1H-imidazol-2-yl)benzamide] results in increased expression of MDH1 mRNA (PMID 27188386)
- [NOG protein co-treated with Valproic Acid co-treated with dorsomorphin co-treated with 4-(5-benzo(1,3)dioxol-5-yl-4-pyridin-2-yl-1H-imidazol-2-yl)benzamide] results in increased expression of MDH1 mRNA (PMID 27188386)
- [NOG protein co-treated with mercuric bromide co-treated with dorsomorphin co-treated with 4-(5-benzo(1,3)dioxol-5-yl-4-pyridin-2-yl-1H-imidazol-2-yl)benzamide] results in increased expression of MDM2 mRNA (PMID 27188386)
- [NOG protein co-treated with p-Chloromercuribenzoic Acid co-treated with dorsomorphin co-treated with 4-(5-benzo(1,3)dioxol-5-yl-4-pyridin-2-yl-1H-imidazol-2-yl)benzamide] results in increased expression of MDM2 mRNA (PMID 27188386)
- [NOG protein co-treated with Phenylmercuric Acetate co-treated with dorsomorphin co-treated with 4-(5-benzo(1,3)dioxol-5-yl-4-pyridin-2-yl-1H-imidazol-2-yl)benzamide] results in increased expression of MDM2 mRNA (PMID 27188386)
- [NOG protein co-treated with Valproic Acid co-treated with dorsomorphin co-treated with 4-(5-benzo(1,3)dioxol-5-yl-4-pyridin-2-yl-1H-imidazol-2-yl)benzamide] results in decreased expression of MDM4 mRNA (PMID 27188386)
- [NOG protein co-treated with mercuric bromide co-treated with dorsomorphin co-treated with 4-(5-benzo(1,3)dioxol-5-yl-4-pyridin-2-yl-1H-imidazol-2-yl)benzamide] results in increased expression of ME1 mRNA (PMID 27188386)
- [NOG protein co-treated with Mercuric Chloride co-treated with dorsomorphin co-treated with 4-(5-benzo(1,3)dioxol-5-yl-4-pyridin-2-yl-1H-imidazol-2-yl)benzamide] results in increased expression of ME1 mRNA (PMID 27188386)
- [NOG protein co-treated with methylmercuric chloride co-treated with dorsomorphin co-treated with 4-(5-benzo(1,3)dioxol-5-yl-4-pyridin-2-yl-1H-imidazol-2-yl)benzamide] results in increased expression of ME1 mRNA (PMID 27188386)
- [NOG protein co-treated with p-Chloromercuribenzoic Acid co-treated with dorsomorphin co-treated with 4-(5-benzo(1,3)dioxol-5-yl-4-pyridin-2-yl-1H-imidazol-2-yl)benzamide] results in increased expression of ME1 mRNA (PMID 27188386)
- [NOG protein co-treated with Phenylmercuric Acetate co-treated with dorsomorphin co-treated with 4-(5-benzo(1,3)dioxol-5-yl-4-pyridin-2-yl-1H-imidazol-2-yl)benzamide] results in increased expression of ME1 mRNA (PMID 27188386)
- [NOG protein co-treated with Valproic Acid co-treated with dorsomorphin co-treated with 4-(5-benzo(1,3)dioxol-5-yl-4-pyridin-2-yl-1H-imidazol-2-yl)benzamide] results in increased expression of ME1 mRNA (PMID 27188386)
- [NOG protein co-treated with Phenylmercuric Acetate co-treated with dorsomorphin co-treated with 4-(5-benzo(1,3)dioxol-5-yl-4-pyridin-2-yl-1H-imidazol-2-yl)benzamide] results in decreased expression of ME2 mRNA (PMID 27188386)
- [NOG protein co-treated with entinostat co-treated with dorsomorphin co-treated with 4-(5-benzo(1,3)dioxol-5-yl-4-pyridin-2-yl-1H-imidazol-2-yl)benzamide] results in decreased expression of ME3 mRNA (PMID 27188386)
- [NOG protein co-treated with Panobinostat co-treated with dorsomorphin co-treated with 4-(5-benzo(1,3)dioxol-5-yl-4-pyridin-2-yl-1H-imidazol-2-yl)benzamide] results in decreased expression of ME3 mRNA (PMID 27188386)
- [NOG protein co-treated with p-Chloromercuribenzoic Acid co-treated with dorsomorphin co-treated with 4-(5-benzo(1,3)dioxol-5-yl-4-pyridin-2-yl-1H-imidazol-2-yl)benzamide] results in decreased expression of ME3 mRNA (PMID 27188386)
- [NOG protein co-treated with Phenylmercuric Acetate co-treated with dorsomorphin co-treated with 4-(5-benzo(1,3)dioxol-5-yl-4-pyridin-2-yl-1H-imidazol-2-yl)benzamide] results in decreased expression of ME3 mRNA (PMID 27188386)
- [NOG protein co-treated with trichostatin A co-treated with dorsomorphin co-treated with 4-(5-benzo(1,3)dioxol-5-yl-4-pyridin-2-yl-1H-imidazol-2-yl)benzamide] results in decreased expression of ME3 mRNA (PMID 27188386)
- [NOG protein co-treated with Valproic Acid co-treated with dorsomorphin co-treated with 4-(5-benzo(1,3)dioxol-5-yl-4-pyridin-2-yl-1H-imidazol-2-yl)benzamide] results in decreased expression of ME3 mRNA (PMID 27188386)
- [NOG protein co-treated with Vorinostat co-treated with dorsomorphin co-treated with 4-(5-benzo(1,3)dioxol-5-yl-4-pyridin-2-yl-1H-imidazol-2-yl)benzamide] results in decreased expression of ME3 mRNA (PMID 27188386)
- [NOG protein co-treated with entinostat co-treated with dorsomorphin co-treated with 4-(5-benzo(1,3)dioxol-5-yl-4-pyridin-2-yl-1H-imidazol-2-yl)benzamide] results in decreased expression of MECOM mRNA (PMID 27188386)
- [NOG protein co-treated with trichostatin A co-treated with dorsomorphin co-treated with 4-(5-benzo(1,3)dioxol-5-yl-4-pyridin-2-yl-1H-imidazol-2-yl)benzamide] results in decreased expression of MECOM mRNA (PMID 27188386)
- [NOG protein co-treated with Valproic Acid co-treated with dorsomorphin co-treated with 4-(5-benzo(1,3)dioxol-5-yl-4-pyridin-2-yl-1H-imidazol-2-yl)benzamide] results in decreased expression of MECP2 mRNA (PMID 27188386)
- [NOG protein co-treated with Panobinostat co-treated with dorsomorphin co-treated with 4-(5-benzo(1,3)dioxol-5-yl-4-pyridin-2-yl-1H-imidazol-2-yl)benzamide] results in increased expression of MED13L mRNA (PMID 27188386)
- [NOG protein co-treated with Phenylmercuric Acetate co-treated with dorsomorphin co-treated with 4-(5-benzo(1,3)dioxol-5-yl-4-pyridin-2-yl-1H-imidazol-2-yl)benzamide] results in increased expression of MED13L mRNA (PMID 27188386)
- [NOG protein co-treated with trichostatin A co-treated with dorsomorphin co-treated with 4-(5-benzo(1,3)dioxol-5-yl-4-pyridin-2-yl-1H-imidazol-2-yl)benzamide] results in increased expression of MED13L mRNA (PMID 27188386)
- [NOG protein co-treated with Valproic Acid co-treated with dorsomorphin co-treated with 4-(5-benzo(1,3)dioxol-5-yl-4-pyridin-2-yl-1H-imidazol-2-yl)benzamide] results in increased expression of MED13L mRNA (PMID 27188386)
- [NOG protein co-treated with entinostat co-treated with dorsomorphin co-treated with 4-(5-benzo(1,3)dioxol-5-yl-4-pyridin-2-yl-1H-imidazol-2-yl)benzamide] results in increased expression of MED14 mRNA (PMID 27188386)
- [NOG protein co-treated with Valproic Acid co-treated with dorsomorphin co-treated with 4-(5-benzo(1,3)dioxol-5-yl-4-pyridin-2-yl-1H-imidazol-2-yl)benzamide] results in decreased expression of MED14 mRNA (PMID 27188386)
- [NOG protein co-treated with Valproic Acid co-treated with dorsomorphin co-treated with 4-(5-benzo(1,3)dioxol-5-yl-4-pyridin-2-yl-1H-imidazol-2-yl)benzamide] results in decreased expression of MED17 mRNA (PMID 27188386)
- [NOG protein co-treated with p-Chloromercuribenzoic Acid co-treated with dorsomorphin co-treated with 4-(5-benzo(1,3)dioxol-5-yl-4-pyridin-2-yl-1H-imidazol-2-yl)benzamide] results in decreased expression of MED24 mRNA (PMID 27188386)
